Fenofibrate (part 2 of 2)
Homo sapiens, Comparative Toxicogenomics Database, MeSH D011345

- Fenofibrate binds to and results in increased activity of NR1I2 protein (PMID 20024649)
- Fenofibrate binds to and results in increased activity of NR1I3 protein alternative form (PMID 31312845)
- [Oleic Acid co-treated with Fenofibrate] results in increased expression of NR1I3 mRNA (PMID 24534255)
- Fenofibrate inhibits the reaction [NR4A1 protein results in increased expression of SERPINE1 mRNA] (PMID 19593819)
- Fenofibrate inhibits the reaction [[Fructose co-treated with Palmitic Acid] results in decreased expression of OPA1 protein] (PMID 32730863)
- Estradiol inhibits the reaction [Fenofibrate results in increased expression of PCNA protein] (PMID 29134746)
- [Orlistat co-treated with Fenofibrate] results in decreased activity of PLA2G7 protein (PMID 16911813)
- Fenofibrate promotes the reaction [Oleic Acid results in increased expression of PLIN2 mRNA] (PMID 24534255)
- Fenofibrate promotes the reaction [Arsenic Trioxide results in decreased expression of PML protein mutant form] (PMID 32929351)
- Fenofibrate binds to and results in increased activity of PPARA protein (PMID 15299082, 19445040, 20520642)
- [Fenofibrate co-treated with Fatty Acids, Nonesterified] results in increased expression of PPARA mRNA (PMID 24735863)
- Fenofibrate inhibits the reaction [Fatty Acids, Nonesterified results in decreased expression of PPARA mRNA] (PMID 24735863)
- Fenofibrate inhibits the reaction [Fatty Acids, Nonesterified results in decreased expression of PPARA protein] (PMID 24735863)
- PPARA protein promotes the reaction [Fenofibrate results in increased expression of SLC27A4 protein] (PMID 24752549)
- PPARA protein promotes the reaction [Fenofibrate results in increased expression of UCP2 protein] (PMID 24752549)
- PPARA protein results in increased susceptibility to Fenofibrate (PMID 24752549)
- [Oleic Acid co-treated with Fenofibrate] results in increased expression of PPARG mRNA (PMID 24534255)
- Fenofibrate inhibits the reaction [[Fructose co-treated with Palmitic Acid] results in decreased expression of PPARGC1A protein] (PMID 32730863)
- PRKAA1 gene mutant form results in decreased susceptibility to Fenofibrate (PMID 25545733)
- PRKAA1 protein affects the reaction [Fenofibrate results in increased abundance of Nitric Oxide] (PMID 20580385)
- Fenofibrate affects the localization of and results in decreased activity of RELA protein (PMID 25545733)
- Fenofibrate inhibits the reaction [Glucose results in increased expression of RELA protein] (PMID 16600694)
- Fenofibrate results in decreased localization of and results in decreased activity of RELA protein (PMID 20520642)
- Fenofibrate inhibits the reaction [Arsenic Trioxide results in increased expression of and results in increased secretion of RETN protein] (PMID 32929351)
- [Aspirin co-treated with Fenofibrate] results in increased expression of SCARB1 protein (PMID 16816107)
- [Oleic Acid co-treated with Fenofibrate] results in increased expression of SCD1 mRNA (PMID 24534255)
- Alitretinoin promotes the reaction [Fenofibrate results in decreased expression of SEMA6B mRNA] (PMID 16525649)
- Alitretinoin promotes the reaction [Fenofibrate results in decreased expression of SEMA6B protein] (PMID 16525649)
- Fenofibrate inhibits the reaction [SMAD3 protein results in increased expression of SERPINE1 mRNA] (PMID 19593819)
- Fenofibrate inhibits the reaction [SMAD4 protein results in increased expression of SERPINE1 mRNA] (PMID 19593819)
- Fenofibrate inhibits the reaction [TGFB1 protein results in increased expression of SERPINE1 mRNA] (PMID 19593819)
- Fenofibrate inhibits the reaction [TNF protein results in increased expression of SERPINE1 mRNA] (PMID 19593819)
- dorsomorphin inhibits the reaction [Fenofibrate results in increased expression of SIRT1 protein] (PMID 34520103)
- Fenofibrate inhibits the reaction [[Fructose co-treated with Palmitic Acid] results in decreased expression of SIRT1 protein] (PMID 32730863)
- zinc protoporphyrin inhibits the reaction [Fenofibrate results in increased expression of SIRT1 protein] (PMID 34520103)
- Fenofibrate inhibits the reaction [Fatty Acids, Nonesterified results in increased expression of SREBF1 mRNA] (PMID 24735863)
- Fenofibrate inhibits the reaction [Fatty Acids, Nonesterified results in increased expression of SREBF1 protein] (PMID 24735863)
- Fenofibrate results in increased expression of and results in increased phosphorylation of STK11 protein (PMID 25545733)
- Fenofibrate promotes the reaction [Oleic Acid results in decreased expression of THRSP mRNA] (PMID 24534255)
- TNF protein results in decreased susceptibility to Fenofibrate (PMID 20520642)
- Fenofibrate inhibits the reaction [Arsenic Trioxide results in increased expression of TRIB3 mRNA] (PMID 32929351)
- Fenofibrate inhibits the reaction [Arsenic Trioxide results in increased expression of TRIB3 protein] (PMID 32929351)

Effects on cell and tissue processes:
- [Fenofibrate results in increased positive regulation of protein serine/threonine kinase activity] which results in increased AMP-activated protein kinase activity, in Neuroglia, Cell Line, Tumor (PMID 34520103)
- Fenofibrate inhibits the reaction [T0901317 inhibits the reaction [Cadmium Chloride results in increased apoptotic process]], in Kidney Tubules, Proximal, Cell Line (PMID 25980575)
- Fenofibrate inhibits the reaction [Fatty Acids, Nonesterified results in decreased cell redox homeostasis], in Hepatocytes, Cell Line (PMID 24735863)
- Fenofibrate inhibits the reaction [Fatty Acids, Nonesterified results in decreased cell redox homeostasis], in Hep G2 Cells (PMID 24735863)
- Fenofibrate inhibits the reaction [[Fatty Acids, Nonesterified results in decreased cell redox homeostasis] which results in decreased abundance of Antioxidants], in Hepatocytes, Cell Line (PMID 24735863)
- Fenofibrate inhibits the reaction [[Fatty Acids, Nonesterified results in decreased cell redox homeostasis] which results in decreased abundance of Antioxidants], in Hep G2 Cells (PMID 24735863)
- Fenofibrate inhibits the reaction [[Fructose co-treated with Palmitic Acid] results in decreased cellular calcium ion homeostasis], in Hep G2 Cells (PMID 32730863)
- Fenofibrate inhibits the reaction [[[Fructose co-treated with Palmitic Acid] results in decreased cellular calcium ion homeostasis] which results in increased abundance of Calcium], in Hep G2 Cells (PMID 32730863)
- Fenofibrate inhibits the reaction [[Tretinoin co-treated with Arsenic Trioxide] results in decreased cholesterol homeostasis], in Serum (PMID 32929351)
- Fenofibrate inhibits the reaction [[[Tretinoin co-treated with Arsenic Trioxide] results in decreased cholesterol homeostasis] which results in increased abundance of Cholesterol], in Serum (PMID 32929351)
- Fenofibrate results in increased cholesterol homeostasis, in Serum (PMID 32929351)
- [Fenofibrate results in increased cholesterol homeostasis] which results in decreased abundance of Cholesterol, in Serum (PMID 32929351)
- [Tretinoin co-treated with Arsenic Trioxide co-treated with Fenofibrate] results in increased cholesterol homeostasis, in Serum (PMID 32929351)
- [[Tretinoin co-treated with Arsenic Trioxide co-treated with Fenofibrate] results in increased cholesterol homeostasis] which results in decreased abundance of Cholesterol, in Serum (PMID 32929351)
- [Oleic Acid co-treated with Fenofibrate] results in increased fatty acid oxidation, in Liver, Cell Line, Tumor (PMID 24534255)
- Fenofibrate inhibits the reaction [Fatty Acids, Nonesterified affects glutathione metabolic process], in Hepatocytes, Cell Line (PMID 24735863)
- Fenofibrate inhibits the reaction [Fatty Acids, Nonesterified affects glutathione metabolic process], in Hep G2 Cells (PMID 24735863)
- Fenofibrate inhibits the reaction [[Fatty Acids, Nonesterified affects glutathione metabolic process] which results in decreased abundance of Glutathione], in Hepatocytes, Cell Line (PMID 24735863)
- Fenofibrate inhibits the reaction [[Fatty Acids, Nonesterified affects glutathione metabolic process] which results in decreased abundance of Glutathione], in Hep G2 Cells (PMID 24735863)
- Fenofibrate results in increased lipid biosynthetic process, in Hepatocytes, Cell Line, Tumor (PMID 27089845)
- Fenofibrate inhibits the reaction [[Fructose co-treated with Palmitic Acid] results in increased lipid droplet formation], in Hep G2 Cells (PMID 32730863)
- Fenofibrate results in decreased lipid homeostasis, in Hepatocytes, Cell Line, Tumor (PMID 32353385)
- [Fenofibrate results in decreased lipid homeostasis] which results in decreased abundance of Diglycerides, in Hepatocytes, Cell Line, Tumor (PMID 32353385)
- [Fenofibrate results in decreased lipid homeostasis] which results in decreased abundance of Phosphatidylcholines, in Hepatocytes, Cell Line, Tumor (PMID 32353385)
- Fenofibrate promotes the reaction [[[osteum co-treated with Palmitic Acid co-treated with Glucose co-treated with INS protein co-treated with TNF protein co-treated with IL1B protein co-treated with TNF protein] affects lipid metabolic process] which results in increased abundance of Lipids], in Foreskin, Stem Cells, Hepatocytes, Cells, Cultured, Intracellular Space (PMID 32613381)
- Fenofibrate inhibits the reaction [Fatty Acids, Nonesterified results in increased lipid oxidation], in Hepatocytes, Cell Line (PMID 24735863)
- Fenofibrate inhibits the reaction [Fatty Acids, Nonesterified results in increased lipid oxidation], in Hep G2 Cells (PMID 24735863)
- Fenofibrate inhibits the reaction [[Fatty Acids, Nonesterified results in increased lipid oxidation] which results in increased abundance of Malondialdehyde], in Hepatocytes, Cell Line (PMID 24735863)
- Fenofibrate inhibits the reaction [[Fatty Acids, Nonesterified results in increased lipid oxidation] which results in increased abundance of Malondialdehyde], in Hep G2 Cells (PMID 24735863)
- Fenofibrate inhibits the reaction [[Fructose co-treated with Palmitic Acid] results in decreased mitochondrial electron transport, cytochrome c to oxygen], in Hep G2 Cells (PMID 32730863)
- Fenofibrate inhibits the reaction [[Fructose co-treated with Palmitic Acid] results in decreased mitochondrial electron transport, NADH to ubiquinone], in Hep G2 Cells (PMID 32730863)
- Fenofibrate inhibits the reaction [[Fructose co-treated with Palmitic Acid] results in decreased mitochondrial electron transport, succinate to ubiquinone], in Hep G2 Cells (PMID 32730863)
- Fenofibrate inhibits the reaction [[Fructose co-treated with Palmitic Acid] results in decreased mitochondrial electron transport, ubiquinol to cytochrome c], in Hep G2 Cells (PMID 32730863)
- Fenofibrate inhibits the reaction [[Fructose co-treated with Palmitic Acid] results in increased negative regulation of aconitate hydratase activity], in Hep G2 Cells (PMID 32730863)
- Fenofibrate inhibits the reaction [[Fructose co-treated with Palmitic Acid] results in increased negative regulation of mitochondrial membrane potential], in Hep G2 Cells, Mitochondria (PMID 32730863)
- Fenofibrate promotes the reaction [[Tretinoin co-treated with Arsenic Trioxide] results in increased negative regulation of organ growth], in Spleen (PMID 32929351)
- Fenofibrate inhibits the reaction [[Fructose co-treated with Palmitic Acid] results in increased negative regulation of oxygen metabolic process], in Hep G2 Cells (PMID 32730863)
- Fenofibrate results in increased negative regulation of sequestering of triglyceride, in Hep G2 Cells (PMID 24752549)
- Fenofibrate promotes the reaction [Arsenic Trioxide results in increased positive regulation of apoptotic process], in Myeloid Progenitor Cells, Tumor Cells, Cultured (PMID 32929351)
- Fenofibrate inhibits the reaction [Fatty Acids, Nonesterified results in increased positive regulation of cell death], in Hepatocytes, Cell Line (PMID 24735863)
- Fenofibrate inhibits the reaction [Fatty Acids, Nonesterified results in increased positive regulation of cell death], in Hep G2 Cells (PMID 24735863)
- Fenofibrate results in decreased positive regulation of cell migration, in Tongue, Epithelial Cells, Cell Line, Tumor (PMID 25545733)
- [ESR1 protein results in increased susceptibility to Estradiol] inhibits the reaction [Fenofibrate results in increased positive regulation of cell population proliferation], in Hepatocytes, Cell Line, Tumor (PMID 29134746)
- Fenofibrate results in increased positive regulation of cell population proliferation, in Hepatocytes, Cell Line, Tumor (PMID 29134746)
- Fenofibrate results in increased positive regulation of fatty acid oxidation, in Hep G2 Cells (PMID 24752549)
- [Fenofibrate results in increased positive regulation of fatty acid oxidation] which results in increased oxidation of Oleic Acid, in Hep G2 Cells (PMID 24752549)
- [Fenofibrate results in increased positive regulation of fatty acid oxidation] which results in increased oxidation of Palmitic Acid, in Hep G2 Cells (PMID 24752549)
- Fenofibrate results in increased positive regulation of lipid storage, in Hepatocytes, Cell Line, Tumor (PMID 32353385)
- Fenofibrate promotes the reaction [Tretinoin results in increased positive regulation of myeloid leukocyte differentiation], in Myeloid Progenitor Cells, Tumor Cells, Cultured (PMID 32929351)
- Fenofibrate results in decreased positive regulation of NF-kappaB transcription factor activity, in Tongue, Epithelial Cells, Cell Line, Tumor (PMID 25545733)
- Fenofibrate inhibits the reaction [Fatty Acids, Nonesterified inhibits the reaction [Adenosine Monophosphate results in increased positive regulation of protein serine/threonine kinase activity]], in Hepatocytes, Cell Line (PMID 24735863)
- Fenofibrate promotes the reaction [Fatty Acids, Nonesterified promotes the reaction [Adenosine Monophosphate results in increased positive regulation of protein serine/threonine kinase activity]], in Hep G2 Cells (PMID 24735863)
- Fenofibrate results in increased positive regulation of protein serine/threonine kinase activity, in Neuroglia, Cell Line, Tumor (PMID 34520103)
- Fenofibrate inhibits the reaction [[Fructose co-treated with Palmitic Acid] results in increased positive regulation of superoxide anion generation], in Hep G2 Cells, Mitochondria (PMID 32730863)
- Fenofibrate inhibits the reaction [Fatty Acids, Nonesterified results in decreased positive regulation of superoxide dismutase activity], in Hepatocytes, Cell Line (PMID 24735863)
- Fenofibrate inhibits the reaction [Fatty Acids, Nonesterified results in decreased positive regulation of superoxide dismutase activity], in Hep G2 Cells (PMID 24735863)
- Fenofibrate inhibits the reaction [[Fructose co-treated with Palmitic Acid] results in increased positive regulation of triglyceride biosynthetic process], in Hep G2 Cells (PMID 32730863)
- Fenofibrate results in increased reactive oxygen species biosynthetic process, in Hepatocytes, Cell Line, Tumor (PMID 27089845)
- candesartan promotes the reaction [Fenofibrate results in decreased regulation of blood pressure], in Cardiovascular System (PMID 16443859)
- Fenofibrate promotes the reaction [candesartan results in decreased regulation of blood pressure], in Cardiovascular System (PMID 16443859)
- Fenofibrate results in decreased regulation of blood pressure, in Cardiovascular System (PMID 16443859)
- Fenofibrate affects regulation of mitochondrial membrane potential, in Hepatocytes, Cell Line, Tumor (PMID 27089845)
- Fenofibrate inhibits the reaction [Fatty Acids, Nonesterified results in increased sequestering of triglyceride], in Hepatocytes, Cell Line (PMID 24735863)
- Fenofibrate inhibits the reaction [Fatty Acids, Nonesterified results in increased sequestering of triglyceride], in Hep G2 Cells (PMID 24735863)
- Fenofibrate inhibits the reaction [citreoviridin results in increased triglyceride biosynthetic process], in Hep G2 Cells (PMID 28645467)
- Fenofibrate inhibits the reaction [[Tretinoin co-treated with Arsenic Trioxide] results in decreased triglyceride homeostasis], in Serum (PMID 32929351)
- Fenofibrate inhibits the reaction [[[Tretinoin co-treated with Arsenic Trioxide] results in decreased triglyceride homeostasis] which results in increased abundance of Triglycerides], in Serum (PMID 32929351)
- Fenofibrate results in increased triglyceride homeostasis, in Serum (PMID 32929351)
- [Fenofibrate results in increased triglyceride homeostasis] which results in decreased abundance of Triglycerides, in Serum (PMID 32929351)
- PPARA protein promotes the reaction [Fenofibrate results in increased triglyceride homeostasis], in Hep G2 Cells (PMID 24752549)
- PPARA protein promotes the reaction [[Fenofibrate results in increased triglyceride homeostasis] which results in decreased abundance of Triglycerides], in Hep G2 Cells (PMID 24752549)
- [Tretinoin co-treated with Arsenic Trioxide co-treated with Fenofibrate] results in increased triglyceride homeostasis, in Serum (PMID 32929351)
- [[Tretinoin co-treated with Arsenic Trioxide co-treated with Fenofibrate] results in increased triglyceride homeostasis] which results in decreased abundance of Triglycerides, in Serum (PMID 32929351)
